Increased, Appetite and hunger
Key event 574, AOP-Wiki

Level of organisation: Individual
Component: process Appetite (D001066), action increased
Upstream events: Increase, Energetic demands and therefore metabolic stress
Downstream events: Abnormal, Foraging activity and behavior

Part of:
- Increased metabolic stress contributes to abnormal foraging and leads to colony loss/failure (AOP 81, as key event)